# 3 N5-Anhydromevalonyl-N5-hydroxy-L-ornithine <=> Fusarinine C
KEGG reaction R13754

## Equation
3 N5-Anhydromevalonyl-N5-hydroxy-L-ornithine <=> Fusarinine C

## Pathways
* Biosynthesis of various siderophores (map00975)
* Metabolic pathways (map01100)
* Biosynthesis of secondary metabolites (map01110)

## Modules
* Fusarinine C biosynthesis, ornithine => fusarinine C (M01071)

## Orthologs
* fusarinine C synthase (SIDD, K22152)

## Comment
* fusarinine C synthase
* unclear reaction

## References
* Poonsiri T et al. SidF, a dual substrate N5-acetyl-N5-hydroxy-L-ornithine transacetylase involved  in Aspergillus fumigatus siderophore biosynthesis. J Struct Biol X 11:100119 (2025) PMID:39845173
